SynGO synapse annotation of Slc17a5
GO-CAM causal activity model. Organism: Mus musculus.
Rationale: Figure 2: Sialin (SLC17A5) is a constituent of hippocampal Synaptic Vesicles. "Immunohistochemistry with cultured hippocampal neurons indicated that sialin was approximately colocalized with synaptophysin, a marker of synaptic vesicles" "Immunoelectron microscopy indicated that a population of synaptophysin-containing vesicles possess sialin immunoreactivity (Fig. 2C). Quantitatively, 90% sialin-ImmunoGold particles were associated with 25% synaptophysin-containing vesicles." "Upon the addition of ATP, synaptic vesicles from hippocampus accumulated aspartate in carbonyl cyanide 3-chlorophenylhydrazone (CCCP)-sensitive manner, whereas synaptic vesicles from whole brain did not (Fig. 2D). These results suggested that sialin is a constituent of hippocampal synaptic vesicles and that tHA-sensitive ATP-dependent aspartate/glutamate transporters other than VGLUT were present in synaptic vesicles of hippocampus." Figure 4: Sialin-mediated vesicular storage of aspartate and glutamate. "Thus, we concluded that sialin was a vesicular aspartate and glutamate transporter with properties similar to but distinct from those of VGLUTs. This function of sialin explained why RNAi decreased exocytosis of both aspartate and glutamate in pinealocytes (Fig. 3E) and why glutamate is usually colocalized with aspartate in aspartate-secreting cells (10, 12-15). It is noteworthy that other members of the SLC17 anion transporter family did not exhibit any aspartate/glutamate transport activity (Table 2).". Experimental description: "Essentially the same procedure for purification and reconstitution of VGLUT was used as described in ref. 18. Wild-type and mutant mouse sialin were expressed in Sf9 cells, solubilized from the membrane with octyl glucoside, purified by affinity chromatography, and reconstituted into liposomes by dilution." "cDNAs of mouse and human SLC17A5 (GenBank accession no. NM172773 and NM012434, respectively) were cloned by PCR."

Annotated activities:
1. activity of Slc17a5 [PMID 18695252]
   part of: neurotransmitter loading into synaptic vesicle (occurs in glutamatergic synapse (part of hippocampal formation)) [PMID 18695252]

Gene products: Slc17a5